Organism: Pseudomonas aeruginosa PAO1
Source: PAMDB

Proteins:
(3R)-hydroxymyristoyl-[acyl-carrier-protein] dehydratase (fabZ, PA3645); 3-oxoacyl-[acyl-carrier-protein] synthase 1 (fabB, PA1609); probable biotin-requiring enzyme (PA0493)

Metabolites:
Adenosine diphosphate; Coenzyme A; Phosphate; NADH; Carbon dioxide; Water; NADP; Palmitic acid; NADPH; Hydrogen Ion; Adenosine triphosphate; Hydrogen carbonate; NAD; Malonyl-CoA; Acetyl-CoA

Pathway: palmitate biosynthesis